Caption: (Iso) flavonoid biosynthetic pathway in soybean. The first key legume-specific enzyme chalcone reductase (CHR) is highlighted in orange that leads into the synthesis of isoflavonoid phytoalexins (green highlights) in soybean. The three isoflavone aglycones glycitein, daidzein and genistein are shown in pink. The dotted arrow indicates speculative steps while multiple arrows indicate two or more steps in the pathway. PAL, phenylalanine ammonia lyase; C4H, cinnamate 4-hydroxylase; 4CL, 4-coumarate:CoA ligase; CHR, chalcone reductase; CHS, chalcone synthase; CHI, chalcone isomerase; IFS, isoflavone synthase; 2HID, 2-hydroxyisoflavanone dehydratase.
Paper: Genome-Wide Identification of Chalcone Reductase Gene Family in Soybean: Insight into Root-Specific GmCHRs and Phytophthora sojae Resistance. Caroline J. Sepiol, et al. Front Plant Sci. 2017;8:2073. PMC5725808, F1
Pathway figure: (Iso) flavonoid biosynthetic pathway in soybean
